AVPR1A (arginine vasopressin receptor 1A)
Signalling relations curated in SPIKE. Organism: Homo sapiens.

Member of: Rhodopsin-beta (family)